A KEGG module

## Reaction steps
1. Choline => Choline phosphate. ATP + Choline <=> ADP + Choline phosphate (R01021, EC 2.7.1.32); catalysed by choline kinase (CKI1, K00866), choline/ethanolamine kinase (CHK, K14156). Genes: human CHKA, CHKB; budding yeast CKI1; Arabidopsis CK1, AT1G74320, AT4G09760.
2. Choline phosphate => CDP-choline. CTP + Choline phosphate <=> Diphosphate + CDP-choline (R01890, EC 2.7.7.15); catalysed by choline-phosphate cytidylyltransferase (PCYT1, K00968). Genes: human PCYT1A, PCYT1B; budding yeast PCT1; Arabidopsis CCT1, CCT2.
3. CDP-choline => this module. CDP-choline + 1,2-Diacyl-sn-glycerol <=> CMP + this module (R01321, EC 2.7.8.2); catalysed by diacylglycerol cholinephosphotransferase (CHPT1, CPT1, K00994), choline/ethanolamine phosphotransferase (CEPT1, K13644). Genes: human CHPT1, CEPT1; budding yeast CPT1.

## Required orthologs, block by block
1. choline kinase (CKI1, K00866) or choline/ethanolamine kinase (CHK, K14156)
2. choline-phosphate cytidylyltransferase (PCYT1, K00968)
3. diacylglycerol cholinephosphotransferase (CHPT1, CPT1, K00994) or choline/ethanolamine phosphotransferase (CEPT1, K13644)

## Logical definition
(K00866,K14156) K00968 (K00994,K13644)

## Organisms with the complete set
* 762 genomes: Animals 730, Fungi 24, Other 8
* Including Homo sapiens (human), Mus musculus (house mouse), Saccharomyces cerevisiae (budding yeast)

Name of this module: Phosphatidylcholine (PC) biosynthesis, choline => PC
KEGG module M00090
Class: Pathway modules > Lipid metabolism > Lipid metabolism

## Pathways
* Glycerophospholipid metabolism (map00564)
* Metabolic pathways (map01100)
